Relations of Homo sapiens MCM7 in PhosphoSitePlus, through Pathway Commons

MCM7 has its phosphorylation controlled by CDK1 [PMID 18669648, 18691976, 19690332, 20068231, 20860994, 21712546 and 12 more]; CDK2 [PMID 18669648, 18691976, 19647517, 19690332, 20068231, 20860994 and 14 more]; LYN [PMID 21552520, 23764002, 25884760].
MCM7 has its state changed by CDK2 [PMID 11931757, 18669648, 18691976, 19647517, 19690332, 20068231 and 15 more].